Slc25a34 (MGI:MGI:2686215)
GO-CAM causal activity model. Organism: Mus musculus.

Annotated activities:
- Slc25a34 acts causally upstream of or within blastocyst hatching [mutant phenotype: PMID 27869233]
Other statements:
- Slc25a34 (located in mitochondrion) [high throughput direct assay: PMID 18614015]